MNXR109391: protein-N(pi)-phosphohistidine:N-acetyl-D-glucosamine 6-phosphotransferase

Reaction: N-acetyl-D-glucosamine + Protein N(pi)-phospho-L-histidine = N-acetyl-beta-D-glucosamine 6-phosphate + 2 H(+) + Protein histidine
Mass and charge balanced.
Compounds:
- N-acetyl-D-glucosamine (MNXM1105935; chebi:506227), C8H15NO6, charge 0, SMILES CC(=O)N[C@H]1C(O)O[C@H](CO)[C@@H](O)[C@@H]1O
- Protein N(pi)-phospho-L-histidine (MNXM90093; keggC:C04261), C7H9N4O5P*2, charge 0, SMILES [*]NC(=O)[C@H](CC1=CN=CN1P(=O)(O)O)NC([*])=O
- N-acetyl-beta-D-glucosamine 6-phosphate (MNXM1364174; chebi:58826), C8H14NO9P, charge -2, SMILES CC(=O)N[C@@H]1[C@@H](O)[C@H](O)[C@@H](COP(=O)([O-])[O-])O[C@H]1O
- H(+) (MNXM1; mnx:PROTON), H, charge 1, SMILES [H+]
- Protein histidine (MNXM3704; keggC:C00615), C7H8N4O2*2, charge 0, SMILES [*]NC(=O)[C@H](CC1=CNC=N1)NC([*])=O
EC numbers: 2.7.1.193 (protein-N(pi)-phosphohistidine--N-acetyl-D-glucosamine phosphotransferase); 2.7.1.69 (Transferred entry: 2.7.1.191, 2.7.1.192, 2.7.1.193, 2.7.1.194, 2.7.1.195, 2.7.1.196, 2.7.1.197, 2.7.1.198, 2.7.1.199, 2.7.1.200, 2.7.1.201, 2.7.1.202, 2.7.1.203, 2.7.1.204, 2.7.1.205, 2.7.1.206, 2.7.1.207 and 2.7.1.208)

The same reaction in each source database:
- KEGG R05199 (protein-N(pi)-phosphohistidine:N-acetyl-D-glucosamine 6-phosphotransferase): Protein N(pi)-phospho-L-histidine + N-Acetyl-D-glucosamine <=> Protein histidine + N-Acetyl-D-glucosamine 6-phosphate
- ModelSEED rxn06883 (Protein-N(pai)-phosphohistidine:sugar N(pai)-phosphotransferase; R05199; protein-N(pi)-phosphohistidine:N-acetyl-D-glucosamine 6-phosphotransferase): N-Acetyl-D-glucosamine + Protein N-pros-phosphohistidine = N-Acetyl-D-glucosamine 6-phosphate + Protein histidine
